# Steviol
KEGG compound C20212
Also called: 13-Hydroxykaur-16-en-18-oic acid

Properties
  Formula: C20H30O3
  Exact mass: 318.2195
  Mol weight: 318.4504

Classification
  Lipids > PR  Prenol lipids > PR01 Isoprenoids > PR0104 C20 isoprenoids (diterpenes) > PR010413 Kaurane and phyllocladane diterpenoids
  Phytochemical compounds > Terpenoids > Diterpenoids (C20) > Kaurenes

Cross-references
  CAS: 471-80-7
  PubChem: 163311955
  ChEBI: 145024
  LIPIDMAPS: LMPR01040120
  KNApSAcK: C00034695
